Phenylacetic acid (cpd19069) in ModelSEED biochemistry

formula C8H7O2, charge -1, mass 136.0; SMILES O=C([O-])Cc1ccccc1; InChIKey WLJVXDMOQOGPHL-UHFFFAOYSA-M

Synonyms: 2-phenylacetate; 2-phenylethanoate; Benzeneacetic acid; Benzylformic acid; Phenylacetate; Phenylacetic_acid; benzeneacetic acid; phenylacetate

KEGG C07086; MetaCyc PHENYLACETATE; ChEBI 18401; BiGG pac

Formed in:
- H2O + Phenylacetyl-CoA => CoA + H+ + Phenylacetic acid (rxn16681, EC 3.1.2.-)
- H2O + NAD + alpha-Tolualdehyde => NADH + 2 H+ + Phenylacetic acid (rxn20533, EC 1.2.1.39)
- H2O + NAD + 2-Hydroxyphenylacetate => NADH + O2 + ADP + Phenylacetic acid (rxn31704, EC 1.14.13.-)
- H2O + NADP + alpha-Tolualdehyde => NADPH + 2 H+ + Phenylacetic acid (rxn39344)
- H2O + 2-Phenylacetamide <=> NH3 + Phenylacetic acid (rxn39346)
- H2O + Penicillin G <=> H+ + 6-Aminopenicillanate + Phenylacetic acid (rxn39443)
- 2 H2O + Benzyl cyanide => NH3 + Phenylacetic acid (rxn39880)
- Phenoxyacetate + Penicillin G <=> Penicillin V + Phenylacetic acid (rxn47602)
- H2O + alpha-Tolualdehyde + 2 Oxidized-ferredoxins <=> 3 H+ + Phenylacetic acid + 2 Reduced-ferredoxins (rxn59717)
Consumed in:
- ATP + CoA + Phenylacetic acid <=> PPi + AMP + Phenylacetyl-CoA (rxn39345, EC 6.2.1.30)
- NADH + O2 + H+ + Phenylacetic acid => H2O + NAD + 2-Hydroxyphenylacetate (rxn39501)
- Phenylacetic acid => 4-Hydroxyphenylacetate (rxn39772)
- Phenylacetic acid => 3-Hydroxyphenylacetate (rxn39773)
- O2 + Phenylacetic acid + Reduced flavin <=> H2O + H+ + 2-Hydroxyphenylacetate + Flavin (rxn46367, EC 1.14.14.54)
- O2 + Phenylacetic acid + reduced [NADPH--hemoprotein reductase] <=> H2O + H+ + 2-Hydroxyphenylacetate + oxidized [NADPH--hemoprotein reductase] (rxn53490)
- H+ + Phenylacetic acid => CO2 + Toluol (rxn54770)
- ATP + H+ + Phenylacetic acid <=> PPi + phenylacetyl-AMP (rxn56773)
- H2O + Phenylacetic acid <=> Acetate + Phenol (rxn59474)